Organism: Rattus norvegicus
Assembly: Heterodimer

Components:
App processed chain (Amyloid-beta precursor protein, UniProt P08592-PRO_0000000163), 1 copy
App processed chain (Amyloid-beta precursor protein, UniProt P08592-PRO_0000000164), 1 copy

PDB structures: 2li9
Evidence: biological system reconstruction evidence based on homology evidence used in manual assertion (ECO:0005610)
References: PMID 26719327, PMID 23106396, PMID 26898943, PMID 18568035, PMID 28197076, PMID 22225807

Complex: Amyloid-beta protein 40/42 complex
Complex Portal accession: CPX-1108
Also called: beta-amyloid protein 40/42 heterodimer; beta-amyloid protein 40/42 complex; beta-amyloid-40/42 complex; beta amyloid protein 40/42 complex; amyloid-beta-40/42 complex; amyloid beta protein 40/42 complex; amyloid-beta protein 40/42 heterodimer; amyloid-beta-40/42 heterodimer; amyloid beta protein 40/42 heterodimer; beta-amyloid-40/42 heterodimer; beta amyloid protein 40/42 heterodimer; Abeta protein 40/42 complex

Protein complex involved in modulation of signaling and synaptic function in the brain, predominantly in the cerebral cortex and hippocampus. May have a role in depressing synaptic activity thus preventing excitotoxicity. Influences synaptic plasticity through various receptors, including NMDAR, mGluR and alpha7 nicotinic acetylcholine receptors (CPX-233). Mediates dendritic spine loss leading to decreased synapse density, inhibition of long-term potentiation (LTP), enhancement of long-term depression (LTD), excessive calcium influx and mitochondrial impairment. May affect metal ion homeostasis by celating synaptic copper, zinc or iron ions. Mostly found in the extracellular space with a small proportion occurring as membrane-bound species. Dimers and oligomers of soluble amyloid-beta peptides are the main pathogenic species linked to Alzheimer's disease. Insoluble fibrils and plaques form during the latter stages of the disease. Chaperones, such as alphaB-crystallins or clusterin (P05371), bind to misfolded oligomeric species and form long-lived complexes, thereby preventing both their further growth into fibrils and their dissociation into synaptotoxic dimers. Amyloid-beta peptide may act as transcription factor for its own precursor protein App and its cleavage enzyme BACE1 (P56819) initiating a positive feedback mechanism that ultimately leads to amyloidogenesis and Alzheimer's disease.

Properties: Amyloid-beta protein 40/42 dimers are the smallest synaptotoxic species of the amyloid beta A4 protein and are inherently less thermodynamically stable than their oligomeric forms. Form anti-parallel beta-sheets.

Gene Ontology: negative regulation of long-term synaptic potentiation (GO:1900272); positive regulation of long term synaptic depression (GO:1900454); metal ion binding (GO:0046872); amyloid-beta complex (GO:0106003); extracellular space (GO:0005615); plasma membrane (GO:0005886); negative regulation of dendritic spine maintenance (GO:1902951)